MNXR111296: 1,2-dihydrophthalic acid:NAD+ oxidoreductase

Reaction: NADH + phthalate + 3 H(+) = 1,2-Dihydrophthalic acid + NAD(+)
Mass and charge balanced.
Compounds:
- NADH (MNXM10; chebi:57945), C21H27N7O14P2, charge -2, SMILES NC(=O)C1=CN([C@@H]2O[C@H](COP(=O)([O-])OP(=O)([O-])OC[C@H]3O[C@@H](N4C=NC5=C4N=CN=C5N)[C@H](O)[C@@H]3O)[C@@H](O)[C@H]2O)C=CC1
- phthalate (MNXM1245; chebi:17563), C8H4O4, charge -2, SMILES O=C([O-])C1=CC=CC=C1C(=O)[O-]
- H(+) (MNXM1; mnx:PROTON), H, charge 1, SMILES [H+]
- 1,2-Dihydrophthalic acid (MNXM6575; chebi:80385), C8H8O4, charge 0, SMILES O=C(O)C1C=CC=CC1C(=O)O
- NAD(+) (MNXM8; chebi:57540), C21H26N7O14P2, charge -1, SMILES NC(=O)C1=CC=C[N+]([C@@H]2O[C@H](COP(=O)([O-])OP(=O)([O-])OC[C@H]3O[C@@H](N4C=NC5=C4N=CN=C5N)[C@H](O)[C@@H]3O)[C@@H](O)[C@H]2O)=C1
EC numbers: 1.3.1.19 (cis-1,2-dihydrobenzene-1,2-diol dehydrogenase)

The same reaction in each source database:
- KEGG R07703 (1,2-dihydrophthalic acid:NAD+ oxidoreductase): 1,2-Dihydrophthalic acid + NAD+ <=> Phthalate + NADH + H+
- ModelSEED rxn07517 (1,2-dihydrophthalic acid:NAD+ oxidoreductase; R07703): NAD + 1,2-Dihydrophthalic acid = NADH + H+ + Phthalate
